Lep, leptin (Mus musculus)

Lipid-related gene in the LIPID MAPS Proteome Database (LMP000503). Gene ID 16846. UniProt P41160.

Synonyms: ob; obese
Alternate names: leptin; obesity factor
Map Location: 6 A3.3 6 12.3 cM
Disease: Note=Defects in Lep are the cause of profound obesity and type II diabetes.
Function: May function as part of a signaling pathway that acts to regulate the size of the body fat depot. An increase in the level of LEP may act directly or indirectly on the CNS to inhibit food intake and/or regulate energy expenditure as part of a homeostatic mechanism to maintain constancy of the adipose mass.
Similarity: Belongs to the leptin family. {ECO:0000305}.
Subcellular Location: Secreted {ECO:0000305}.
KEGG pathways: AMPK signaling pathway; Non-alcoholic fatty liver disease (NAFLD)
GO function: growth factor activity (IDA)
GO process: adipose tissue development (IGI); adult feeding behavior (IDA); bile acid metabolic process (IDA); bone mineralization involved in bone maturation (IEA); cellular response to L-ascorbic acid (IEA); cellular response to retinoic acid (IEA); central nervous system neuron development (IMP); cholesterol metabolic process (IGI); circadian rhythm (IEA); eating behavior (IGI); energy reserve metabolic process (IEA); fatty acid beta-oxidation (IGI); female pregnancy (IEA); glucose homeostasis (IGI); glucose metabolic process (IMP); glycerol biosynthetic process (IEA); hormone metabolic process (IMP); insulin secretion (IGI); leptin-mediated signaling pathway (IEA); leukocyte tethering or rolling (IEA); lipid metabolic process (IMP); negative regulation of apoptotic process (IEA); negative regulation of appetite (IDA); negative regulation of cartilage development (IEA); negative regulation of glucagon secretion (IDA); negative regulation of glutamine transport (IEA); negative regulation of transcription from RNA polymerase II promoter (IDA); negative regulation of vasoconstriction (IEA); ovulation from ovarian follicle (IEA); placenta development (IEA); positive regulation of cell proliferation (IEA); positive regulation of cytokine production (IEA); positive regulation of developmental growth (IEA); positive regulation of follicle-stimulating hormone secretion (IEA); positive regulation of hepatic stellate cell activation (IEA); positive regulation of insulin receptor signaling pathway (IEA); positive regulation of ion transport (IEA); positive regulation of JAK-STAT cascade (IDA); positive regulation of luteinizing hormone secretion (IEA); positive regulation of MAPK cascade (IEA); positive regulation of myeloid cell differentiation (IDA); positive regulation of protein import into nucleus (IDA); positive regulation of STAT protein import into nucleus (IDA); positive regulation of tyrosine phosphorylation of Stat3 protein (IEA); regulation of blood pressure (IEA); regulation of fat cell differentiation (IGI); regulation of gluconeogenesis (IMP); regulation of insulin secretion (IMP); regulation of intestinal cholesterol absorption (IDA); regulation of lipoprotein lipid oxidation (IEA); regulation of metabolic process (IMP); regulation of protein localization to nucleus (IMP); regulation of protein phosphorylation (IDA); regulation of steroid biosynthetic process (IMP); response to dietary excess (IMP); response to hypoxia (IEA); response to insulin (IMP); response to vitamin E (IEA); tyrosine phosphorylation of STAT protein (IDA)
GO component: cytoplasm (IDA); extracellular region (TAS); extracellular space (IDA)
Domains: Four-helical cytokine, core; Four-helical cytokine-like, core; Leptin